IMP biosynthesis via de novo pathway in Escherichia coli O81 (strain ED1a)

Class: Purine metabolism

Sub-pathway: 5-amino-1-(5-phospho-D-ribosyl)imidazole from N(2)-formyl-N(1)-(5-phospho-D-ribosyl)glycinamide
Step 2 of 2: Phosphoribosylformylglycinamidine cyclo-ligase, gene purM (ECED1_2923), UniProt B7MYC7, EC 6.3.3.1
  2-formamido-N(1)-(5-O-phospho-beta-D-ribosyl)acetamidine + ATP = 5-amino-1-(5-phospho-beta-D-ribosyl)imidazole + ADP + phosphate + H(+) [RHEA:23032]
  Location: Cytoplasm
  Evidence for the pathway: by sequence model

Sub-pathway: 5-amino-1-(5-phospho-D-ribosyl)imidazole-4-carboxamide from 5-amino-1-(5-phospho-D-ribosyl)imidazole-4-carboxylate
Step 1 of 2: Phosphoribosylaminoimidazole-succinocarboxamide synthase, gene purC (ECED1_2911), UniProt B7MYB5, EC 6.3.2.6
  5-amino-1-(5-phospho-D-ribosyl)imidazole-4-carboxylate + L-aspartate + ATP = (2S)-2-[5-amino-1-(5-phospho-beta-D-ribosyl)imidazole-4-carboxamido]succinate + ADP + phosphate + 2 H(+) [RHEA:22628]
  Evidence for the pathway: by sequence model

Sub-pathway: 5-formamido-1-(5-phospho-D-ribosyl)imidazole-4-carboxamide from 5-amino-1-(5-phospho-D-ribosyl)imidazole-4-carboxamide (10-formyl THF route)
Step 1 of 1: Bifunctional purine biosynthesis protein PurH, gene purH (ECED1_4713), UniProt B7MRD0, EC 2.1.2.3, 3.5.4.10
  (6R)-10-formyltetrahydrofolate + 5-amino-1-(5-phospho-beta-D-ribosyl)imidazole-4-carboxamide = 5-formamido-1-(5-phospho-D-ribosyl)imidazole-4-carboxamide + (6S)-5,6,7,8-tetrahydrofolate [RHEA:22192]
  IMP + H2O = 5-formamido-1-(5-phospho-D-ribosyl)imidazole-4-carboxamide [RHEA:18445]
  Evidence for the pathway: by sequence model

Sub-pathway: IMP from 5-formamido-1-(5-phospho-D-ribosyl)imidazole-4-carboxamide
Step 1 of 1: Bifunctional purine biosynthesis protein PurH, gene purH (ECED1_4713), UniProt B7MRD0, EC 2.1.2.3, 3.5.4.10
  (6R)-10-formyltetrahydrofolate + 5-amino-1-(5-phospho-beta-D-ribosyl)imidazole-4-carboxamide = 5-formamido-1-(5-phospho-D-ribosyl)imidazole-4-carboxamide + (6S)-5,6,7,8-tetrahydrofolate [RHEA:22192]
  IMP + H2O = 5-formamido-1-(5-phospho-D-ribosyl)imidazole-4-carboxamide [RHEA:18445]
  Evidence for the pathway: by sequence model
